Pathway: S-adenosylmethioninamine biosynthesis
Organism: Clostridium botulinum (strain Okra / Type B1)

Class: Amine and polyamine biosynthesis

Sub-pathway: S-adenosylmethioninamine from S-adenosyl-L-methionine
Step 1 of 1: S-adenosylmethionine decarboxylase proenzyme, gene speH (CLD_1157), UniProt B1IFK1, EC 4.1.1.50
  S-adenosyl-L-methionine + H(+) = S-adenosyl 3-(methylsulfanyl)propylamine + CO2 [RHEA:15981]
  Cofactors: pyruvate
  Evidence for the pathway: by sequence model
